Organism: Homo sapiens
Source: UniProt tissue, tissue

Members (12):
CCL8, CLEC18A, CLEC18C, CLEC6A, CST7, JPT1, LRRC8A, PLGRKT, RNF8, RXFP2, TRPM2, ZBTB34

Category: Peripheral blood cells